A KEGG ortholog group

The ortholog described above: aerolysin-like protein
KEGG ortholog K29256
Symbol: AEP
